Mefv: innate immunity interactions
Curated in InnateDB. Organism: Mus musculus.

- Mefv interacts with Sfn (physical association). anti tag coimmunoprecipitation, epithelial cell, embryonic kidney cell line, PMID 27482109
- Mefv interacts with YWHAB (physical association). anti tag coimmunoprecipitation, epithelial cell, embryonic kidney cell line, PMID 27482109
- Mefv interacts with YWHAH (physical association). anti tag coimmunoprecipitation, epithelial cell, embryonic kidney cell line, PMID 27482109
- Mefv interacts with YWHAQ (physical association). anti tag coimmunoprecipitation, epithelial cell, embryonic kidney cell line, PMID 27482109
- Mefv interacts with YWHAZ (physical association). anti tag coimmunoprecipitation, epithelial cell, embryonic kidney cell line, PMID 27482109
- Mefv interacts with Ywhae (physical association). anti tag coimmunoprecipitation, epithelial cell, embryonic kidney cell line, PMID 27482109
- Mefv interacts with Ywhag (physical association). anti tag coimmunoprecipitation, epithelial cell, embryonic kidney cell line, PMID 27482109
- Stat4 interacts with Mefv (transcriptional regulation; Mefv dna). chromatin immunoprecipitation array, CD4-positive helper T cell, PMID 19710469